MNXR171601: reaction in the MetaNetX namespace

Reaction: acetyl-CoA (MNXM1104266) + horhammericine (MNXM737548) = CoA (MNXM727276) + 19-O-acetylhorhammericine (MNXM747701)
Mass and charge balanced.
Compounds:
- acetyl-CoA (MNXM1104266; chebi:57288), C23H34N7O17P3S, charge -4, SMILES CC(=O)SCCNC(=O)CCNC(=O)[C@H](O)C(C)(C)COP(=O)([O-])OP(=O)([O-])OC[C@H]1O[C@@H](N2C=NC3=C2N=CN=C3N)[C@H](O)[C@@H]1OP(=O)([O-])[O-]
- horhammericine (MNXM737548; chebi:144375), C21H25N2O4, charge 1, SMILES COC(=O)C1=C2NC3=C(C=CC=C3)[C@@]23CC[NH+]2C[C@@H]4O[C@@H]4[C@@]([C@@H](C)O)(C1)[C@H]23
- CoA (MNXM727276; chebi:57287), C21H32N7O16P3S, charge -4, SMILES CC(C)(COP(=O)([O-])OP(=O)([O-])OC[C@H]1O[C@@H](N2C=NC3=C2N=CN=C3N)[C@H](O)[C@@H]1OP(=O)([O-])[O-])[C@@H](O)C(=O)NCCC(=O)NCCS
- 19-O-acetylhorhammericine (MNXM747701; chebi:144376), C23H27N2O5, charge 1, SMILES COC(=O)C1=C2NC3=C(C=CC=C3)[C@@]23CC[NH+]2C[C@@H]4O[C@@H]4[C@@]([C@@H](C)OC(C)=O)(C1)[C@H]23

The same reaction in each source database:
- Rhea 61068: horhammericine + acetyl-CoA = 19-O-acetylhorhammericine + CoA
